MNXR198915: Cytochrome oxidase bd (menaquinol-8: 2 protons) (periplasm)

Reaction: 4 PMF [side 1] + 2 Menaquinol 8 [side 1] + O2 [side 1] = 4 PMF [side 2] + 2 MK-8 [side 1] + 2 H2O [side 1]
Mass and charge balanced. Transport between compartments.
Compounds:
- PMF (MNXM01; mnx:PMF), H, charge 1, SMILES [H+]
- Menaquinol 8 (MNXM1368769; biggM:mql8), C51H74O2, charge 0, SMILES CC(C)=CCCC(C)=CCCC(C)=CCCC(C)=CCCC(C)=CCCC(C)=CCCC(C)=CCCC(C)=CCC1=C(O)C2=C(C=CC=C2)C(O)=C1C
- O2 (MNXM735438; chebi:15379), O2, charge 0, SMILES O=O
- MK-8 (MNXM1370053; chebi:205208), C51H72O2, charge 0, SMILES CC(C)=CCCC(C)=CCCC(C)=CCCC(C)=CCCC(C)=CCCC(C)=CCCC(C)=CCCC(C)=CCC1=C(C)C(=O)C2=C(C=CC=C2)C1=O
- H2O (WATER; mnx:WATER), H2O, charge 0, SMILES [H]O[H]

The same reaction in each source database:
- BiGG CYTBD2: H2O H2O [cytosol] + Menaquinone 8 [cytosol] + 2 H+ [extracellular] = 2 H+ [cytosol] + Menaquinol 8 [cytosol] + 0.5 O2 O2 [cytosol]
- BiGG CYTBD2pp (Cytochrome oxidase bd (menaquinol-8: 2 protons) (periplasm)): H2O H2O [cytosol] + Menaquinone 8 [cytosol] + 2 H+ [periplasm] = 2 H+ [cytosol] + Menaquinol 8 [cytosol] + 0.5 O2 O2 [cytosol]
